Pathway figure: Celastrol Alleviates Autoimmune Hepatitis Through the PI3K/AKT Signaling Pathway Based on Network Pharmacology and Experiments
Paper: Celastrol Alleviates Autoimmune Hepatitis Through the PI3K/AKT Signaling Pathway Based on Network Pharmacology and Experiments. Shuhui Wang, et al. Front Pharmacol. 2022;13:816350. PMC8960436, F3
Text mining of the figure suggests these Homo sapiens genes: NR3C1, PIK3CG, PPARA, NR1H4, NR1H3, PPARG, PTGS2, PTPN11, RAF1, SERPINA1, SOD2, VEGFA, STAT1, NOS3, SYK, TEK, MYC, TGFB1, MMP9, LCK, JAK2, MMP3, TGFB2, TGFBR1, TIMP1, TTR, SRC, WAS, MAPK1, AKT1, HRAS, PIK3R1, ACADM, ITK, ANXA5, BAX, INSR, BCL2L1, IL2, BTK, IGF1, HSP90AA1, CASP1, HMOX1, CASP3, CCND1, GRB2, FLT1, FGFR1, F2, ESR1, ELANE, EGFR, CYP2C9, CYP19A1, CHIT1, CFLAR
Text mining of the figure suggests these Mus musculus genes: Nr3c1, Pik3cg, Ppara, Nr1h4, Nr1h3, Pparg, Ptgs2, Ptpn11, Raf1, Sod2, Vegfa, Stat1, Nos3, Syk, Tek, Myc, Tgfb1, Mmp9, Lck, Jak2, Mmp3, Tgfb2, Tgfbr1, Timp1, Ttr, Src, Was, Mapk1, Akt1, Hras, Pik3r1, Acadm, Itk, Anxa5, Bax, Insr, Bcl2l1, Il2, Igf1r, Btk, Igf1, Hsp90aa1, Casp1, Hmox1, Casp3, Ccnd1, Grb2, Flt1, Fgfr1, F2, Esr1, Elane, Egfr, Cyp19a1, Chit1, Cflar

Caption: Protein-protein interactions network schematic of intersection targets of celastrol and AIH. The warm color tone and node size indicate higher degree, the thick red lines indicate closer structure linkage.
